MNXR177970: RXNQT-4351.c

Reaction: indol-3-ylacetothiohydroxamate-O-sulfonate (MNXM1372489) = (indol-3-yl)acetonitrile (MNXM1746)
Not balanced or not checked.

The same reaction in each source database:
- ModelSEED rxn27075 (RXNQT-4351.c): indol-3-ylacetothiohydroxamate-O-sulfonate = 3-Indoleacetonitrile
